Caption: Mechanisms of action of decanoic acid identified in D. discoideum. (A) Decanoic acid regulates the phosphoinositide pathway by decreasing phosphatidylinositol phosphate (PIP) and phosphatidylinositol diphosphate (PIP2) concentrations; (B) increased diacylglycerol (DAG) levels through the inhibition of diacylglycerol kinase A (DGKA); and (C) reduced the activity of the mechanistic target of rapamycin complex 1 (mTORC1) independent from glucose and insulin level through the inhibition of p97, an mTORC1 activator, with a range of downstream effectors including autophagy. This figure was created with Biorender.com.
Paper: Using Dictyostelium to Advance Our Understanding of the Role of Medium Chain Fatty Acids in Health and Disease. Erwann Pain, et al. Front Cell Dev Biol. 2021;9:722066. PMC8473879, F2
Pathway figure: Using Dictyostelium to Advance Our Understanding of the Role of Medium Chain Fatty Acids in Health and Disease
